Organism: Homo sapiens
Source: CORUM
Purification: anti tag coimmunoprecipitation; mass spectrometry studies of complexes
Reference: PMID 14739464

Subunits (5):
- COP1 (COP1 E3 ubiquitin ligase): E3 ubiquitin-protein ligase COP1
- CUL4A (cullin 4A): Cullin-4A
- DDB1 (damage specific DNA binding protein 1): DNA damage-binding protein 1
- DET1 (DET1 partner of COP1 E3 ubiquitin ligase): DET1 homolog
- RBX1 (ring-box 1): E3 ubiquitin-protein ligase RBX1

Complex: Ubiquitin E3 ligase (DET1, DDB1, CUL4A, RBX1, COP1)
Ubiquitin E3 ligases covalently attach ubiquitin to a lysine residue on a target protein. Polyubiquitination marks proteins for degradation by the proteasome. Human DET1 (hDET1) promotes ubiquitination and degradation of the proto-oncogenic transcription factor c-Jun by assembling a multisubunit ubiquitin E3 ligase. Ablation of any subunit by RNA interference stabilized c-Jun and increased c-Jun-activated transcription.
Synonyms: DCXhDET1-hCOP1 complex
Functions: nucleus; ubiquitin-dependent protein catabolic process; protein ubiquitination; signaling; proteasome-mediated ubiquitin-dependent protein catabolic process
